Anaplerotic Reactions in Saccharomyces cerevisiae S288C
Subsystem of iMM904, a genome-scale metabolic model of Saccharomyces cerevisiae S288C. It holds 1 reaction and 2 genes.

1. Malate synthase (MALS), EC 2.3.3.9
   Acetyl-CoA + Glyoxylate + H2O => CoA + H+ + L-Malate  (cytosol)
   Genes: DAL7 [YIR031C] or MLS1 [YNL117W]

Genes: DAL7, MLS1